Reaction catalysed:
- [glutamine synthetase]-L-tyrosine + ATP = [glutamine synthetase]-O(4)-(5'-adenylyl)-L-tyrosine + diphosphate
Rhea reactions: [glutamine synthetase]-L-tyrosine + ATP = [glutamine synthetase]-O(4)-(5'-adenylyl)-L-tyrosine + diphosphate (RHEA:18589)
Cofactors recorded on its proteins: Mg(2+) (136)

Swiss-Prot proteins (136 in 136 organisms):
- Acinetobacter baylyi (strain ATCC 33305 / BD413 / ADP1): glnE (Q6FEI9)
- Agrobacterium fabrum (strain C58 / ATCC 33970) (Agrobacterium tumefaciens (strain C58)): glnE (Q8UGQ4)
- Alteromonas mediterranea (strain DSM 17117 / CIP 110805 / LMG 28347 / Deep ecotype): glnE (B4RTA0)
- Aromatoleum aromaticum (strain DSM 19018 / LMG 30748 / EbN1) (Azoarcus sp. (strain EbN1)): glnE (Q5P7S1)
- Bartonella henselae (strain ATCC 49882 / DSM 28221 / CCUG 30454 / Houston 1) (Rochalimaea henselae): glnE (Q6G488)
- Bartonella quintana (strain Toulouse) (Rochalimaea quintana): glnE (Q6G0B0)
- Bifidobacterium longum (strain DJO10A): glnE (B3DS62)
- Bifidobacterium longum (strain NCC 2705): glnE (Q8G654)
- Bifidobacterium longum subsp. infantis (strain ATCC 15697 / DSM 20088 / JCM 1222 / NCTC 11817 / S12): glnE (B7GRV5)
- Bordetella bronchiseptica (strain ATCC BAA-588 / NCTC 13252 / RB50) (Alcaligenes bronchisepticus): glnE (Q7WHH4)
- Bordetella parapertussis (strain 12822 / ATCC BAA-587 / NCTC 13253): glnE (Q7W993)
- Bordetella pertussis (strain Tohama I / ATCC BAA-589 / NCTC 13251): glnE (Q7VYQ0)
- Bradyrhizobium diazoefficiens (strain JCM 10833 / BCRC 13528 / IAM 13628 / NBRC 14792 / USDA 110): glnE (Q89QJ5)
- Bradyrhizobium sp. (strain BTAi1 / ATCC BAA-1182): glnE (A5EGB0)
- Bradyrhizobium sp. (strain ORS 278): glnE (A4YRN0)
- Brucella melitensis biotype 1 (strain ATCC 23456 / CCUG 17765 / NCTC 10094 / 16M): glnE (Q8YG35)
- Brucella suis biovar 1 (strain 1330): glnE (Q8G1U0)
- Burkholderia mallei (strain ATCC 23344): glnE (Q62HC7)
- Burkholderia pseudomallei (strain K96243): glnE (Q63R39)
- Caulobacter vibrioides (strain ATCC 19089 / CIP 103742 / CB 15) (Caulobacter crescentus): glnE (Q9A4S7)
- Chromobacterium violaceum (strain ATCC 12472 / DSM 30191 / JCM 1249 / CCUG 213 / NBRC 12614 / NCIMB 9131 / NCTC 9757 / MK): glnE (Q7NW95)
- Citrobacter koseri (strain ATCC BAA-895 / CDC 4225-83 / SGSC4696): glnE (A8APT2)
- Corynebacterium diphtheriae (strain ATCC 700971 / NCTC 13129 / Biotype gravis): glnE (Q6NG61)
- Corynebacterium efficiens (strain DSM 44549 / YS-314 / AJ 12310 / JCM 11189 / NBRC 100395): glnE (Q8FNL8)
- Corynebacterium glutamicum (strain ATCC 13032 / DSM 20300 / JCM 1318 / BCRC 11384 / CCUG 27702 / LMG 3730 / NBRC 12168 / NCIMB 10025 / NRRL B-2784 / 534): glnE (Q79VE2)
- Cutibacterium acnes (strain DSM 16379 / KPA171202) (Propionibacterium acnes): glnE (Q6A9Z4)
- Escherichia coli (strain ATCC 8739 / DSM 1576 / NBRC 3972 / NCIMB 8545 / WDCM 00012 / Crooks): glnE (B1IRR3)
- Escherichia coli (strain K12 / DH10B): glnE (B1XG58)
- Escherichia coli (strain K12 / MC4100 / BW2952): glnE (C4ZQX0)
- Escherichia coli (strain K12): glnE (P30870)
- Escherichia coli (strain SE11): glnE (B6I424)
- Escherichia coli (strain SMS-3-5 / SECEC): glnE (B1LF44)
- Escherichia coli O127:H6 (strain E2348/69 / EPEC): glnE (B7UIW1)
- Escherichia coli O157:H7: glnE (Q8XBM3)
- Escherichia coli O157:H7 (strain EC4115 / EHEC): glnE (B5YR92)
- Escherichia coli O17:K52:H18 (strain UMN026 / ExPEC): glnE (B7ND41)
- Escherichia coli O45:K1 (strain S88 / ExPEC): glnE (B7MAC9)
- Escherichia coli O6:H1 (strain CFT073 / ATCC 700928 / UPEC): glnE (Q8FDH4)
- Escherichia coli O7:K1 (strain IAI39 / ExPEC): glnE (B7NJR6)
- Escherichia coli O8 (strain IAI1): glnE (B7LZK2)
- Escherichia coli O81 (strain ED1a): glnE (B7N0K2)
- Escherichia coli O9:H4 (strain HS): glnE (A8A4K7)
- Escherichia fergusonii (strain ATCC 35469 / DSM 13698 / CCUG 18766 / IAM 14443 / JCM 21226 / LMG 7866 / NBRC 102419 / NCTC 12128 / CDC 0568-73): glnE (B7LQD0)
- Haemophilus ducreyi (strain 35000HP / ATCC 700724): glnE (Q7VKZ4)
- Haemophilus influenzae (strain ATCC 51907 / DSM 11121 / KW20 / Rd): glnE (P44419)
- Hahella chejuensis (strain KCTC 2396): glnE (Q2SN48)
- Idiomarina loihiensis (strain ATCC BAA-735 / DSM 15497 / L2-TR): glnE (Q5QY18)
- Klebsiella pneumoniae subsp. pneumoniae (strain ATCC 700721 / MGH 78578): glnE (A6TE32)
- Klebsiella variicola (strain 342) (Klebsiella pneumoniae): glnE (B5XU39)
- Leifsonia xyli subsp. xyli (strain CTCB07): glnE (Q6AFH2)
- Mannheimia haemolytica (Pasteurella haemolytica): glnE (Q9FD13)
- Mannheimia succiniciproducens (strain KCTC 0769BP / MBEL55E): glnE (Q65T25)
- Mesorhizobium japonicum (strain LMG 29417 / CECT 9101 / MAFF 303099) (Mesorhizobium loti (strain MAFF 303099)): glnE (Q985F6)
- Methylococcus capsulatus (strain ATCC 33009 / NCIMB 11132 / Bath): glnE (Q605D9)
- Mycobacterium avium (strain 104): glnE (A0QEW1)
- Mycobacterium bovis (strain ATCC BAA-935 / AF2122/97): glnE (P69941)
- Mycobacterium leprae (strain TN): glnE (Q9CBT4)
- Mycobacterium marinum (strain ATCC BAA-535 / M): glnE (B2HHM1)
- Mycobacterium tuberculosis (strain ATCC 25618 / H37Rv): glnE (P9WN27)
- Mycobacterium tuberculosis (strain CDC 1551 / Oshkosh): glnE (P9WN26)
- Mycobacterium ulcerans (strain Agy99): glnE (A0PNH1)
- Mycolicibacterium paratuberculosis (strain ATCC BAA-968 / K-10) (Mycobacterium paratuberculosis): glnE (Q73YJ1)
- Mycolicibacterium smegmatis (strain ATCC 700084 / mc(2)155) (Mycobacterium smegmatis): glnE (A0R082)
- Neisseria meningitidis serogroup A / serotype 4A (strain DSM 15465 / Z2491): glnE (Q9JX72)
- Neisseria meningitidis serogroup B (strain ATCC BAA-335 / MC58): glnE (Q9K1D5)
- Nitrosococcus oceani (strain ATCC 19707 / BCRC 17464 / JCM 30415 / NCIMB 11848 / C-107): glnE (Q3JES8)
- Nitrosomonas europaea (strain ATCC 19718 / CIP 103999 / KCTC 2705 / NBRC 14298): glnE (Q81ZZ7)
- Nitrosomonas eutropha (strain DSM 101675 / C91 / Nm57): glnE (Q0AGL4)
- Nocardia farcinica (strain IFM 10152): glnE (Q5YZ84)
- Pasteurella multocida (strain Pm70): glnE (Q9CNQ2)
- Pectobacterium atrosepticum (strain SCRI 1043 / ATCC BAA-672) (Erwinia carotovora subsp. atroseptica): glnE (Q6D163)
- Photobacterium profundum (strain SS9): glnE (Q6LUZ6)
- Photorhabdus laumondii subsp. laumondii (strain DSM 15139 / CIP 105565 / TT01) (Photorhabdus luminescens subsp. laumondii): glnE (Q7N0C2)
- Proteus mirabilis (strain HI4320): glnE (B4EW47)
- Pseudomonas aeruginosa (strain ATCC 15692 / DSM 22644 / CIP 104116 / JCM 14847 / LMG 12228 / 1C / PRS 101 / PAO1): glnE (Q9HUF4)
- Pseudomonas putida (strain ATCC 47054 / DSM 6125 / CFBP 8728 / NCIMB 11950 / KT2440): glnE (Q88QZ4)
- Pseudomonas syringae pv. tomato (strain ATCC BAA-871 / DC3000): glnE (Q87VD5)
- Psychromonas ingrahamii (strain DSM 17664 / CCUG 51855 / 37): glnE (A1SRE0)
- Ralstonia nicotianae (strain ATCC BAA-1114 / GMI1000) (Ralstonia solanacearum): glnE (Q8XW19)
- Rhizobium meliloti (strain 1021) (Ensifer meliloti) (Sinorhizobium meliloti): glnE (Q92R86)
- Rhodopseudomonas palustris (strain ATCC BAA-98 / CGA009): glnE (Q6N8H0)
- Rhodopseudomonas palustris (strain BisB5): glnE (Q139J0)
- Rhodopseudomonas palustris (strain HaA2): glnE (Q2IUH4)
- Rhodopseudomonas palustris (strain TIE-1): glnE (B3QBR5)
- Salmonella agona (strain SL483): glnE (B5F697)
- Salmonella arizonae (strain ATCC BAA-731 / CDC346-86 / RSK2980): glnE (A9MPW2)
- Salmonella choleraesuis (strain SC-B67): glnE (Q57JQ8)
- Salmonella dublin (strain CT_02021853): glnE (B5FHT6)
- Salmonella enteritidis PT4 (strain P125109): glnE (B5QZ37)
- Salmonella gallinarum (strain 287/91 / NCTC 13346): glnE (B5REF9)
- Salmonella heidelberg (strain SL476): glnE (B4TI52)
- Salmonella newport (strain SL254): glnE (B4T671)
- Salmonella paratyphi A (strain AKU_12601): glnE (B5BG12)
- Salmonella paratyphi A (strain ATCC 9150 / SARB42): glnE (Q5PC85)
- Salmonella paratyphi B (strain ATCC BAA-1250 / SPB7): glnE (A9N5X9)
- Salmonella paratyphi C (strain RKS4594): glnE (C0PYX4)
- Salmonella schwarzengrund (strain CVM19633): glnE (B4TVT5)
- Salmonella typhi: glnE (Q8Z3N1)
- Salmonella typhimurium (strain LT2 / SGSC1412 / ATCC 700720): glnE (Q8ZLY6)
- Serratia proteamaculans (strain 568): glnE (A8GJU4)
- Shewanella amazonensis (strain ATCC BAA-1098 / SB2B): glnE (A1S909)
- Shewanella frigidimarina (strain NCIMB 400): glnE (Q07Y17)
- Shewanella loihica (strain ATCC BAA-1088 / PV-4): glnE (A3QAK2)
- Shewanella oneidensis (strain ATCC 700550 / JCM 31522 / CIP 106686 / LMG 19005 / NCIMB 14063 / MR-1): glnE (Q8EAY1)
- Shewanella sediminis (strain HAW-EB3): glnE (A8G014)
- Shewanella woodyi (strain ATCC 51908 / MS32): glnE (B1KE36)
- Shigella boydii serotype 18 (strain CDC 3083-94 / BS512): glnE (B2U1F8)
- Shigella boydii serotype 4 (strain Sb227): glnE (Q31WY2)
- Shigella dysenteriae serotype 1 (strain Sd197): glnE (Q32BR1)
- Shigella flexneri: glnE (Q7UBI7)
- Shigella sonnei (strain Ss046): glnE (Q3YXI9)
- Stenotrophomonas maltophilia (strain K279a): glnE (B2FKU9)
- Stenotrophomonas maltophilia (strain R551-3): glnE (B4SHL3)
- Streptomyces avermitilis (strain ATCC 31267 / DSM 46492 / JCM 5070 / NBRC 14893 / NCIMB 12804 / NRRL 8165 / MA-4680): glnE (Q81ZW1)
- Streptomyces coelicolor (strain ATCC BAA-471 / A3(2) / M145): glnE (Q8CK02)
- Thioalkalivibrio sulfidiphilus (strain HL-EbGR7): glnE (B8GL43)
- Vibrio cholerae serotype O1 (strain ATCC 39315 / El Tor Inaba N16961): glnE (Q9KPD4)
- Vibrio parahaemolyticus serotype O3:K6 (strain RIMD 2210633): glnE (Q87SK0)
- Vibrio vulnificus (strain CMCP6): glnE (Q8DEH6)
- Vibrio vulnificus (strain YJ016): glnE (Q7MNY4)
- Xanthobacter versatilis: glnE (A7IL55)
- Xanthomonas campestris pv. campestris (strain 8004): glnE (Q4UZ80)
- Xanthomonas campestris pv. campestris (strain ATCC 33913 / DSM 3586 / NCPPB 528 / LMG 568 / P 25): glnE (Q8P4V7)
- Xanthomonas campestris pv. campestris (strain B100): glnE (B0RN79)
- Xanthomonas citri pv. citri (strain 306): glnE (Q8PPY3)
- Xanthomonas oryzae pv. oryzae (strain MAFF 311018): glnE (Q2NY41)
- Yersinia enterocolitica serotype O:8 / biotype 1B (strain NCTC 13174 / 8081): glnE (A1JQV7)
- Yersinia pestis: glnE (Q8ZI61)
- Yersinia pestis (strain Pestoides F): glnE (A4THT8)
- Yersinia pestis bv. Antiqua (strain Angola): glnE (A9R7D6)
- Yersinia pestis bv. Antiqua (strain Antiqua): glnE (Q1C373)
- Yersinia pestis bv. Antiqua (strain Nepal516): glnE (Q1CMD5)
- Yersinia pseudotuberculosis serotype I (strain IP32953): glnE (Q665V2)
- Yersinia pseudotuberculosis serotype IB (strain PB1/+): glnE (B2K2H5)
- Yersinia pseudotuberculosis serotype O:1b (strain IP 31758): glnE (A7FE78)
- Yersinia pseudotuberculosis serotype O:3 (strain YPIII): glnE (B1JM25)

This is EC 2.7.7.42, [glutamine synthetase] adenylyltransferase.
Other names: [glutamate--ammonia-ligase] adenylyltransferase; glutamate-ammonia-ligase adenylyltransferase; glutamine-synthetase adenylyltransferase
Class: Transferases (EC 2.-.-.-) > Transferring phosphorus-containing groups (EC 2.7.-.-) > Nucleotidyltransferases (EC 2.7.7.-)
Comments:
- This bacterial enzyme adenylates a tyrosine residue of EC 6.3.1.2.
- The enzyme is bifunctional, and also catalyzes a reaction that removes the adenyl group from the modified tyrosine residue (cf. EC 2.7.7.89).
- The two activities are present on separate domains.
